Kinetic measurements of one enzymatic reaction
Streptomyces coelicolor: 2-methylisoborneol synthase (EC 4.2.3.118), SCO7700 (Q9F1Y6). Source: Biochemistry and molecular genetics of the biosynthesis of the earthy odorant methylisoborneol in Streptomyces coelicolor (PMID 18563898).
  - forward direction; cofactor Mg2+; rate law Michaelis-Menten; recombinant; pH 7, 30 °C; concentration((E)-2-Methylgeranyl diphosphate) 5e-07 to 5e-05 M, kcat 0.039 ± 0.009 s^-1, concentration(Mg2+) 0.01 M, Km((E)-2-Methylgeranyl diphosphate) 2.6e-05 ± 1.2e-05 M, concentration(unknown compound) 1.2e-07 M

Reaction: H2O + (E)-2-Methylgeranyl diphosphate <-> Diphosphate + 2-Methylisoborneol (SABIO-RK)
KEGG Reaction: R09973
MetaNetX Reaction: MNXR113366
Rhea Reaction: 32573 32574 32571 32572
MetaCyc Reaction: RXN-12976